Organism: Homo sapiens

Regulation collected from pathway and interaction resources:
Signalling regulators without a cited paper, each inhibits [this gene product]: SPINK9 [Wang]

Intercellular roles and location: extracellular, intracellular, ligand, receptor, secreted

Target: KLK5
Identifier: Q9Y337
Protein name: Kallikrein-5